Text mining of the figure suggests these Homo sapiens genes: CES1, CES2, BCHE, SLCO1B1, ABCC1, APC, CYP3A4, CYP3A5, UGT1A1, UGT1A9, ABCC2, ABCB1, ABCG2

Caption: The Irinotecan Pathway, view of a model human liver cell showing blood, bile, and intestinal compartments, indicating tissue-specific involvement of genes in the irinotecan pathway. Drugs are depicted by purple boxes, transporter genes by turquoise ovals, genes coding for metabolic enzymes by blue ovals. http://www.pharmgkb.org/do/serve?objId=PA2001&objCls=Pathway
Paper: PharmGKB: The Pharmacogenomics Knowledge Base. Caroline F. Thorn, et al. Methods Mol Biol. ;1015:311-320. PMC4084821, F3
Pathway figure: Irinotecan Pathway, view of a model human liver cell showing blood, bile, and intestinal compartments, indicating tissue-specific involvement of genes in the irinotecan pathway
